Inactivation of DPH5 induces NFKB and death receptor pathways
Loss of diphthamide pre-activates NF-κB and death receptor pathways and renders MCF7 cells hypersensitive to tumor necrosis factor. Sebastian Stahl, et al. Proc Natl Acad Sci U S A. 2015 Aug 25;112(34):10732-10737. PMC4553792, Fig. 3

Inactivation of DPH5 induces NF-κB and death receptor pathways. RNAseq data were obtained for untreated MCF7, TNF treated MCF7, and DPH5 inactivated MCF7 (). Genes that are significantly changed in their expression levels (MCF7 vs. TNF-MCF7, MCF7 vs. DPH5ko) were subjected to ingenuity upstream pathway analyses. Interestingly, differentially regulated pathways and regulators in both conditions overlap largely and share a common core of TNF- and IFNG-regulated genes, leading to a preactivation of death receptor signaling regulators as consequence of DPH5 deficiency and loss of diphthamide (orange: consequence of TNF treatment as well as DPH5ko; green: TNF treatment only; blue: DPH5ko only). Arrows indicate direct activating/inhibiting interactions between two nodes (based on literature findings) and dashed arrows indicate indirect interactions. Different protein types are represented by different symbols.

Text mining of the figure suggests these Homo sapiens genes: TNF, IKBKB, IFNG, IL1B, NFKB1, NFKBIA, STAT3, STAT1, JUN, RELA, IRF1, EGF, CREB1, EP300, CREBBP, SMAD3, SP1, TP53
